Pathway: N-acetylmuramate degradation
Organism: Shouchella clausii (strain KSM-K16) (Alkalihalobacillus clausii)

Class: Amino-sugar metabolism

Member: N-acetylmuramic acid 6-phosphate etherase, gene murQ (ABC0311), UniProt Q5WLA2, EC 4.2.1.126
  N-acetyl-D-muramate 6-phosphate + H2O = N-acetyl-D-glucosamine 6-phosphate + (R)-lactate [RHEA:26410]
  Function: Specifically catalyzes the cleavage of the D-lactyl ether substituent of MurNAc 6-phosphate, producing GlcNAc 6-phosphate and D-lactate.
  Evidence for the pathway: by sequence model
